Glycan: (Gal)3 (GlcNAc)3 (LFuc)2
KEGG glycan G05160

Properties:
- Mass: 1406.3
- Composition: (Gal)3 (GlcNAc)3 (LFuc)2

Cross-references:
- CCSD
- GlyTouCan: G85116NK
- JCGGDB: JCGG-STR011471
